Glyoxylate cycle

Source: MetaCrop pathway diagram (crop plants)

Processes:
1. NADH [glyoxysome] + oxaloacetate [glyoxysome] <=> NAD+ [glyoxysome] + malate [glyoxysome]
   catalysed by: (S)-malate dehydrogenase (NAD(+), oxaloacetate-forming) (EC 1.1.1.37) [glyoxysome]
2. CoA [glyoxysome] + malate [glyoxysome] <=> acetyl-CoA [glyoxysome] + glyoxylate [glyoxysome]
   catalysed by: malate synthase (EC 2.3.3.9) [glyoxysome]
3. acetyl-CoA [glyoxysome] + oxaloacetate [glyoxysome] => CoA [glyoxysome] + citrate [glyoxysome]
   catalysed by: citrate (Si)-synthase (EC 2.3.3.1) [glyoxysome]
4. citrate [glyoxysome] <=> citrate [cytosol]
   stimulated by: citrate transporter [membrane]
5. citrate [cytosol] <=> isocitrate [cytosol]
   catalysed by: aconitate hydratase (EC 4.2.1.3) [cytosol]
6. isocitrate [cytosol] <=> isocitrate [glyoxysome]
   stimulated by: isocitrate transport [membrane]
7. isocitrate [glyoxysome] => succinate [glyoxysome] + glyoxylate [glyoxysome]
   catalysed by: isocitrate lyase (EC 4.1.3.1) [glyoxysome]
8. NADH [glyoxysome] + glyoxylate [glyoxysome] <=> NAD+ [glyoxysome] + glycolate [glyoxysome]
   catalysed by: glyoxylate reductase (EC 1.1.1.26) [glyoxysome]
